Curated chemical-gene interactions, Comparative Toxicogenomics Database
Organism: Homo sapiens

The compound results in increased expression of mRNA:
- BCL3, BCL6, BIRC2, C3, CASP1, CCL1, CCL18, CCL19, CCL2, CCL20, CCL24, CCL3, CCL4, CCL5, CCL7, CCL8, CCR7, CD40, CFB, CFLAR, CSF2, CSF3, CXCL1, CXCL10, CXCL11, CXCL12, CXCL13, CXCL14, CXCL2, CXCL3, CXCL6, CXCL9, EDARADD, GJA1, HMOX1, HTR2B, ICAM1, IFNB1, IFNG, IKBKE, IL10, IL10RA, IL17C, IL1A, IL1B, IL1R1, IL1RN, IL36B, IL36G, IL6, IRAK2, JUN, LPAR1, LTA, LTB, MYD88, NFKB1, NFKB2, REL, RELB, SLC20A1, STAT1, TICAM1, TLR7, TLR8, TLR9, TNFAIP3, TNFRSF10B, TRADD (PMID 23090859)
- MMP1, MMP2, MMP3, PTGS2 (PMID 18986645)
- CD83, CD86, IL12B (PMID 25091725)
- CXCL8, NFKBIA (PMID 17643414)
- SELE, VCAM1 (PMID 27183587)
- SFTPA1, TLR2 (PMID 21474333)
- MMP9 (PMID 21425912)
- TNF (PMID 21538184)
- TNFSF10 (PMID 26470730)

The compound results in decreased expression of mRNA:
- AGT, C5, CCL23, CCR2, CCR3, CCR6, CD40LG, CX3CR1, CXCR1, CXCR2, F2R, FADD, LTBR, MAP3K1, NLRP12, NOD1, SLC44A2, TLR1, TLR2, TLR4, TLR6, TNFRSF10A, TNFRSF1A, TNFSF14, XCR1 (PMID 23090859)
- BCL2 (PMID 26470730)

The compound results in increased expression of protein:
- SFTPA1, TLR2 (PMID 21474333)
- CXCL8 (PMID 17643414)
- ITGAM (PMID 16389571)
- MMP1 (PMID 18986645)
- PTGS2 (PMID 10101034)
- TNFSF10 (PMID 26470730)

The compound results in increased secretion of protein:
- CXCL8, IL6 (PMID 23704983)
- IL1B (PMID 35839670)
- TNF (PMID 21538184)

The compound results in increased phosphorylation of protein:
- MAP2K1, MAPK1, MAPK3 (PMID 21474333)
- FOXO3 (PMID 26470730)

The compound affects the expression of mRNA:
- PLAT, TIMP1, TIMP3, TIMP4 (PMID 18986645)

The compound results in decreased expression of protein:
- BCL2 (PMID 26470730)
- SELL (PMID 16389571)

The compound results in increased cleavage of protein:
- PARP1 (PMID 26470730)

The compound results in increased localization of protein:
- RELA (PMID 11437639)

The compound affects the localization of protein:
- TLR4 (PMID 21538184)

Interactions in context:
- ALOX5 protein promotes the reaction [the compound results in increased abundance of Leukotriene B4] (PMID 15501964)
- zileuton inhibits the reaction [ALOX5 protein promotes the reaction [the compound results in increased abundance of Leukotriene B4]] (PMID 15501964)
- the compound promotes the reaction [FOXO3 protein binds to BCL2 promoter] (PMID 26470730)
- nickel chloride inhibits the reaction [the compound results in increased expression of CCL1 mRNA] (PMID 23090859)
- nickel chloride promotes the reaction [the compound results in increased expression of CCL18 mRNA] (PMID 23090859)
- nickel chloride inhibits the reaction [the compound results in increased expression of CCL2 mRNA] (PMID 23090859)
- TGFB1 protein inhibits the reaction [the compound results in increased expression of CCL2 mRNA] (PMID 21693323)
- TGFB1 protein inhibits the reaction [the compound results in increased expression of CCL3 mRNA] (PMID 21693323)
- nickel chloride inhibits the reaction [the compound results in increased expression of CCL7 mRNA] (PMID 23090859)
- 2-((aminocarbonyl)amino)-5-(4-fluorophenyl)-3-thiophenecarboxamide inhibits the reaction [[Nickel co-treated with the compound] results in increased expression of CEBPB protein] (PMID 35623502)
- N'-(7-fluoroH-pyrrolo(1,2-a)quinoxalin-4-yl)pyrazine-2-carbohydrazide promotes the reaction [[Nickel co-treated with the compound] results in increased expression of CEBPB protein] (PMID 35623502)
- [Nickel co-treated with the compound] results in increased expression of CEBPB protein (PMID 35623502)
- nickel chloride promotes the reaction [the compound results in increased expression of CSF3 mRNA] (PMID 23090859)
- nickel chloride inhibits the reaction [the compound results in increased expression of CXCL10 mRNA] (PMID 23090859)
- RIGI protein affects the reaction [the compound results in increased expression of CXCL10 mRNA] (PMID 27183587)
- TGFB1 protein inhibits the reaction [the compound results in increased expression of CXCL10 mRNA] (PMID 21693323)
- nickel chloride inhibits the reaction [the compound results in increased expression of CXCL11 mRNA] (PMID 23090859)
- nickel chloride inhibits the reaction [the compound results in increased expression of CXCL13 mRNA] (PMID 23090859)
- nickel chloride promotes the reaction [the compound results in increased expression of CXCL2 mRNA] (PMID 23090859)
- [2,4-diaminotoluene co-treated with the compound] results in decreased expression of CXCL8 mRNA (PMID 29594315)
- [4-nitroaniline co-treated with the compound] results in decreased expression of CXCL8 mRNA (PMID 29594315)
- [Acetaminophen co-treated with the compound] results in increased expression of CXCL8 mRNA (PMID 29594315)
- [Amphotericin B co-treated with the compound] results in increased expression of CXCL8 mRNA (PMID 29594315)
- beclomethasone 17-monopropionate inhibits the reaction [the compound results in increased expression of CXCL8 mRNA] (PMID 23704983)
- beclomethasone 17-monopropionate inhibits the reaction [the compound results in increased secretion of CXCL8 protein] (PMID 23704983)
- [captax co-treated with the compound] results in decreased expression of CXCL8 mRNA (PMID 29594315)
- [chloroplatinic acid co-treated with the compound] results in decreased expression of CXCL8 mRNA (PMID 29594315)
- [Chloroquine co-treated with the compound] results in decreased expression of CXCL8 mRNA (PMID 29594315)
- [Chlorpromazine co-treated with the compound] results in decreased expression of CXCL8 mRNA (PMID 29594315)
- [cobaltous chloride co-treated with the compound] results in decreased expression of CXCL8 mRNA (PMID 29594315)
- [Colchicine co-treated with the compound] results in increased expression of CXCL8 mRNA (PMID 29594315)
- [Dactinomycin co-treated with the compound] results in decreased expression of CXCL8 mRNA (PMID 29594315)
- [Dapsone co-treated with the compound] results in decreased expression of CXCL8 mRNA (PMID 29594315)
- [Dexamethasone co-treated with the compound] results in decreased expression of CXCL8 mRNA (PMID 29594315)
- Dexamethasone inhibits the reaction [the compound results in increased expression of CXCL8 mRNA] (PMID 24603311)
- Dexamethasone inhibits the reaction [the compound results in increased secretion of CXCL8 protein] (PMID 23704983)
- [Dibutyl Phthalate co-treated with the compound] results in decreased expression of CXCL8 mRNA (PMID 29594315)
- [Dimethyl Sulfoxide co-treated with the compound] results in decreased expression of CXCL8 mRNA (PMID 29594315)
- flavone inhibits the reaction [the compound results in increased expression of CXCL8 mRNA] (PMID 17643414)
- flavone inhibits the reaction [the compound results in increased expression of CXCL8 protein] (PMID 17643414)
- [Formaldehyde co-treated with the compound] results in decreased expression of CXCL8 mRNA (PMID 29594315)
- [FR 167653 co-treated with the compound] results in decreased expression of CXCL8 mRNA (PMID 29594315)
- [Histamine co-treated with the compound] results in decreased expression of CXCL8 mRNA (PMID 29594315)
- [Hydrocortisone co-treated with the compound] results in decreased expression of CXCL8 mRNA (PMID 29594315)
- [Isoniazid co-treated with the compound] results in decreased expression of CXCL8 mRNA (PMID 29594315)
- [isophorone diisocyanate co-treated with the compound] results in decreased expression of CXCL8 mRNA (PMID 29594315)
- [Lithium Carbonate co-treated with the compound] results in decreased expression of CXCL8 mRNA (PMID 29594315)
- [Mercuric Chloride co-treated with the compound] results in decreased expression of CXCL8 mRNA (PMID 29594315)
- [mizoribine co-treated with the compound] results in increased expression of CXCL8 mRNA (PMID 29594315)
- [Niacinamide co-treated with the compound] results in decreased expression of CXCL8 mRNA (PMID 29594315)
- nickel chloride promotes the reaction [the compound results in increased expression of CXCL8 mRNA] (PMID 23090859)
- [nickel sulfate co-treated with the compound] results in decreased expression of CXCL8 mRNA (PMID 29594315)
- [Nitrofurazone co-treated with the compound] results in increased expression of CXCL8 mRNA (PMID 29594315)
- [Pentamidine co-treated with the compound] results in decreased expression of CXCL8 mRNA (PMID 29594315)
- RIGI protein affects the reaction [the compound results in increased expression of CXCL8 mRNA] (PMID 27183587)
- [Sulfasalazine co-treated with the compound] results in decreased expression of CXCL8 mRNA (PMID 29594315)
- [Vehicle Emissions co-treated with the compound] results in decreased expression of CXCL8 mRNA (PMID 29594315)
- [Warfarin co-treated with the compound] results in decreased expression of CXCL8 mRNA (PMID 29594315)
- nickel chloride inhibits the reaction [the compound results in increased expression of CXCL9 mRNA] (PMID 23090859)
- nickel chloride inhibits the reaction [the compound results in increased expression of EDARADD mRNA] (PMID 23090859)
- the compound promotes the reaction [FOXO3 protein binds to TNFSF10 promoter] (PMID 26470730)
- pyrazolanthrone inhibits the reaction [the compound results in increased phosphorylation of FOXO3 protein] (PMID 26470730)
- nickel chloride promotes the reaction [the compound results in increased expression of HMOX1 mRNA] (PMID 23090859)
- RIGI protein affects the reaction [the compound results in increased expression of ICAM1 mRNA] (PMID 27183587)
- TGFB1 protein promotes the reaction [the compound results in increased expression of IL10 protein] (PMID 21693323)
- Dexamethasone inhibits the reaction [the compound results in increased expression of IL1B mRNA] (PMID 24603311)
- nickel chloride promotes the reaction [the compound results in increased expression of IL1B mRNA] (PMID 23090859)
- Polymyxin B inhibits the reaction [the compound results in increased secretion of IL1B protein] (PMID 35839670)
- nickel chloride promotes the reaction [the compound results in increased expression of IL36B mRNA] (PMID 23090859)
- 2-((aminocarbonyl)amino)-5-(4-fluorophenyl)-3-thiophenecarboxamide inhibits the reaction [[Nickel co-treated with the compound] results in increased expression of IL6 mRNA] (PMID 35623502)
- 2-((aminocarbonyl)amino)-5-(4-fluorophenyl)-3-thiophenecarboxamide inhibits the reaction [[Nickel co-treated with the compound] results in increased secretion of IL6 protein] (PMID 35623502)
- beclomethasone 17-monopropionate inhibits the reaction [the compound results in increased secretion of IL6 protein] (PMID 23704983)
- Dexamethasone inhibits the reaction [the compound results in increased secretion of IL6 protein] (PMID 23704983)
- N'-(7-fluoroH-pyrrolo(1,2-a)quinoxalin-4-yl)pyrazine-2-carbohydrazide promotes the reaction [[Nickel co-treated with the compound] results in increased expression of IL6 mRNA] (PMID 35623502)
- N'-(7-fluoroH-pyrrolo(1,2-a)quinoxalin-4-yl)pyrazine-2-carbohydrazide promotes the reaction [[Nickel co-treated with the compound] results in increased secretion of IL6 protein] (PMID 35623502)
- nickel chloride promotes the reaction [the compound results in increased expression of IL6 mRNA] (PMID 23090859)
- [Nickel co-treated with the compound] results in increased expression of IL6 mRNA (PMID 35623502)
- [Nickel co-treated with the compound] results in increased secretion of IL6 protein (PMID 35623502)
- RIGI protein affects the reaction [the compound results in increased expression of IL6 mRNA] (PMID 27183587)
- Quercetin inhibits the reaction [the compound results in increased expression of ITGAM protein] (PMID 16389571)
- the compound promotes the reaction [Nicotine results in increased expression of MMP1 mRNA] (PMID 18986645)
- the compound promotes the reaction [Nicotine results in increased expression of MMP1 protein] (PMID 18986645)
- Nicotine promotes the reaction [the compound results in increased expression of MMP1 mRNA] (PMID 18986645)
- Nicotine promotes the reaction [the compound results in increased expression of MMP1 protein] (PMID 18986645)
- Polymyxin B inhibits the reaction [the compound promotes the reaction [Nicotine results in increased expression of MMP1 protein]] (PMID 18986645)
- Polymyxin B inhibits the reaction [the compound results in increased expression of MMP1 protein] (PMID 18986645)
- Polymyxin B inhibits the reaction [Nicotine promotes the reaction [the compound results in increased expression of MMP1 protein]] (PMID 18986645)
- Tubocurarine inhibits the reaction [the compound promotes the reaction [Nicotine results in increased expression of MMP1 protein]] (PMID 18986645)
- Tubocurarine inhibits the reaction [Nicotine promotes the reaction [the compound results in increased expression of MMP1 protein]] (PMID 18986645)
- the compound promotes the reaction [Nicotine results in increased expression of MMP2 mRNA] (PMID 18986645)
- Nicotine promotes the reaction [the compound results in increased expression of MMP2 mRNA] (PMID 18986645)
- the compound promotes the reaction [Nicotine results in increased expression of MMP3 mRNA] (PMID 18986645)
- Nicotine promotes the reaction [the compound results in increased expression of MMP3 mRNA] (PMID 18986645)
- [HIV Envelope Protein gp120 co-treated with Methamphetamine] promotes the reaction [the compound results in increased expression of MMP9 mRNA] (PMID 21425912)
- [HIV Envelope Protein gp120 co-treated with Methamphetamine] promotes the reaction [the compound results in increased secretion of and results in increased activity of MMP9 protein] (PMID 21425912)
- HIV Envelope Protein gp120 promotes the reaction [the compound results in increased expression of MMP9 mRNA] (PMID 21425912)
- HIV Envelope Protein gp120 promotes the reaction [the compound results in increased secretion of MMP9 protein] (PMID 21425912)
- the compound results in increased secretion of and results in increased activity of MMP9 protein (PMID 21425912)
- Methamphetamine promotes the reaction [the compound results in increased expression of MMP9 mRNA] (PMID 21425912)
- Methamphetamine promotes the reaction [the compound results in increased secretion of MMP9 protein] (PMID 21425912)
- the compound results in increased activity of [RELA protein binds to NFKB1 protein] (PMID 12426138)
- the compound results in increased expression of and results in increased activity of NFKB1 protein (PMID 11437639)
- Mercuric Chloride inhibits the reaction [the compound results in increased activity of [RELA protein binds to NFKB1 protein]] (PMID 12426138)
- Mercury inhibits the reaction [the compound results in increased activity of NFKB1 protein] (PMID 11437639)
- flavone promotes the reaction [the compound results in increased expression of NFKBIA mRNA] (PMID 17643414)
- the compound results in increased phosphorylation of and results in increased degradation of NFKBIA protein (PMID 11437639)
- Mercury inhibits the reaction [the compound results in increased phosphorylation of and results in increased degradation of NFKBIA protein] (PMID 11437639)
- nickel chloride inhibits the reaction [the compound results in decreased expression of NLRP12 mRNA] (PMID 23090859)
- nickel chloride inhibits the reaction [the compound results in decreased expression of NOD1 mRNA] (PMID 23090859)
- [Nicotine co-treated with the compound] affects the expression of PLAT mRNA (PMID 18986645)
- 4-trifluoromethylsalicylic acid inhibits the reaction [the compound results in increased expression of PTGS2 protein] (PMID 10101034)
- the compound promotes the reaction [Nicotine results in increased expression of PTGS2 mRNA] (PMID 18986645)
- [the compound results in increased expression of PTGS2 protein] which results in increased chemical synthesis of 8-epi-prostaglandin F2alpha (PMID 8621535)
- [the compound results in increased expression of PTGS2 protein] which results in increased chemical synthesis of Dinoprostone (PMID 8621535)
- [the compound results in increased expression of PTGS2 protein] which results in increased chemical synthesis of Thromboxane B2 (PMID 8621535)
- Nicotine promotes the reaction [the compound results in increased expression of PTGS2 mRNA] (PMID 18986645)
- RIGI protein affects the reaction [the compound results in increased expression of PTGS2 mRNA] (PMID 27183587)
- triflusal inhibits the reaction [the compound results in increased expression of PTGS2 protein] (PMID 10101034)
- the compound results in increased expression of and results in increased activity of RELA protein (PMID 11437639)
- Mercury inhibits the reaction [the compound results in increased localization of RELA protein] (PMID 11437639)
- RIGI protein affects the reaction [the compound results in increased expression of SELE mRNA] (PMID 27183587)
- RIGI protein affects the reaction [the compound results in increased expression of VCAM1 mRNA] (PMID 27183587)
- TLR4 protein affects the reaction [the compound results in increased expression of SELE mRNA] (PMID 27183587)
- Quercetin inhibits the reaction [the compound results in decreased expression of SELL protein] (PMID 16389571)
- 2-(2-amino-3-methoxyphenyl)-4H-1-benzopyran-4-one inhibits the reaction [the compound results in increased expression of SFTPA1 mRNA] (PMID 21474333)
- 2-((aminocarbonyl)amino)-5-(4-fluorophenyl)-3-thiophenecarboxamide inhibits the reaction [[Nickel co-treated with the compound] results in increased phosphorylation of STAT3 protein] (PMID 35623502)
- N'-(7-fluoroH-pyrrolo(1,2-a)quinoxalin-4-yl)pyrazine-2-carbohydrazide promotes the reaction [[Nickel co-treated with the compound] results in increased phosphorylation of STAT3 protein] (PMID 35623502)
- [Nickel co-treated with the compound] results in increased phosphorylation of STAT3 protein (PMID 35623502)
- [Nicotine co-treated with the compound] affects the expression of TIMP1 mRNA (PMID 18986645)
- [Nicotine co-treated with the compound] affects the expression of TIMP3 mRNA (PMID 18986645)
- [Nicotine co-treated with the compound] affects the expression of TIMP4 mRNA (PMID 18986645)
- 2-(2-amino-3-methoxyphenyl)-4H-1-benzopyran-4-one inhibits the reaction [the compound results in increased expression of TLR2 mRNA] (PMID 21474333)
- Adenosine promotes the reaction [the compound affects the localization of TLR4 protein] (PMID 21538184)
- 2-(4-(2-carboxyethyl)phenethylamino)-5'-N-ethylcarboxamidoadenosine inhibits the reaction [the compound results in increased secretion of TNF protein] (PMID 21538184)
- 5-amino-7-(2-phenylethyl)-2-(2-furyl)pyrazolo(4,3-e)-1,2,4-triazolo(1,5-c)pyrimidine inhibits the reaction [Adenosine-5'-(N-ethylcarboxamide) inhibits the reaction [the compound results in increased secretion of TNF protein]] (PMID 21538184)
- 5-amino-7-(2-phenylethyl)-2-(2-furyl)pyrazolo(4,3-e)-1,2,4-triazolo(1,5-c)pyrimidine inhibits the reaction [Adenosine inhibits the reaction [the compound results in increased secretion of TNF protein]] (PMID 21538184)
- Adenosine-5'-(N-ethylcarboxamide) inhibits the reaction [the compound results in increased secretion of TNF protein] (PMID 21538184)
- Adenosine inhibits the reaction [the compound results in increased expression of TNF mRNA] (PMID 21538184)
- Adenosine inhibits the reaction [the compound results in increased secretion of TNF protein] (PMID 21538184)
- beclomethasone 17-monopropionate inhibits the reaction [the compound results in increased expression of TNF mRNA] (PMID 23704983)
- beclomethasone 17-monopropionate inhibits the reaction [the compound results in increased secretion of TNF protein] (PMID 23704983)
- Dexamethasone inhibits the reaction [the compound results in increased secretion of TNF protein] (PMID 23704983)
- Polymyxin B inhibits the reaction [the compound results in increased secretion of TNF protein] (PMID 35839670)
- ZM 241385 inhibits the reaction [Adenosine-5'-(N-ethylcarboxamide) inhibits the reaction [the compound results in increased secretion of TNF protein]] (PMID 21538184)
- ZM 241385 inhibits the reaction [Adenosine inhibits the reaction [the compound results in increased secretion of TNF protein]] (PMID 21538184)

Effects on cell and tissue processes:
- FOXO3 protein affects the reaction [the compound results in increased apoptotic process], in Monocytes, Cell Line, Tumor (PMID 26470730)
- the compound results in decreased apoptotic process, in Neutrophils (PMID 16389571)
- the compound results in increased apoptotic process, in Monocytes, Cell Line, Tumor (PMID 26470730)
- pyrazolanthrone inhibits the reaction [the compound results in increased apoptotic process], in Monocytes, Cell Line, Tumor (PMID 26470730)
- Quercetin inhibits the reaction [the compound results in decreased apoptotic process], in Neutrophils (PMID 16389571)
- the compound results in increased cell-cell adhesion, in HL-60 Cells (PMID 27183587)
- [CCL2 protein co-treated with the compound] results in increased mononuclear cell migration, in THP-1 Cells (PMID 22465845)
- the compound results in increased positive regulation of DNA-binding transcription factor activity, in Epidermis, Cell Line, Tumor (PMID 12164941)
- 4-trifluoromethylsalicylic acid inhibits the reaction [the compound results in increased positive regulation of NF-kappaB transcription factor activity], in Blood, Leukocytes, Mononuclear (PMID 10101034)
- Aspirin inhibits the reaction [the compound results in increased positive regulation of NF-kappaB transcription factor activity], in Blood, Leukocytes, Mononuclear (PMID 10101034)
- the compound results in increased positive regulation of NF-kappaB transcription factor activity, in Blood, Leukocytes, Mononuclear (PMID 10101034)
- Sodium Salicylate inhibits the reaction [the compound results in increased positive regulation of NF-kappaB transcription factor activity], in Blood, Leukocytes, Mononuclear (PMID 10101034)
- triflusal inhibits the reaction [the compound results in increased positive regulation of NF-kappaB transcription factor activity], in Blood, Leukocytes, Mononuclear (PMID 10101034)
- 4-trifluoromethylsalicylic acid inhibits the reaction [the compound results in increased prostaglandin production involved in inflammatory response], in Blood, Leukocytes, Mononuclear (PMID 10101034)
- 4-trifluoromethylsalicylic acid inhibits the reaction [[the compound results in increased prostaglandin production involved in inflammatory response] which results in increased secretion of Dinoprostone], in Blood, Leukocytes, Mononuclear (PMID 10101034)
- Aspirin inhibits the reaction [the compound results in increased prostaglandin production involved in inflammatory response], in Blood, Leukocytes, Mononuclear (PMID 10101034)
- Aspirin inhibits the reaction [[the compound results in increased prostaglandin production involved in inflammatory response] which results in increased secretion of Dinoprostone], in Blood, Leukocytes, Mononuclear (PMID 10101034)
- the compound results in increased prostaglandin production involved in inflammatory response, in Blood, Leukocytes, Mononuclear (PMID 10101034)
- [the compound results in increased prostaglandin production involved in inflammatory response] which results in increased secretion of Dinoprostone, in Blood, Leukocytes, Mononuclear (PMID 10101034)
- N-(2-cyclohexyloxy-4-nitrophenyl)methanesulfonamide inhibits the reaction [the compound results in increased prostaglandin production involved in inflammatory response], in Blood, Leukocytes, Mononuclear (PMID 10101034)
- N-(2-cyclohexyloxy-4-nitrophenyl)methanesulfonamide inhibits the reaction [[the compound results in increased prostaglandin production involved in inflammatory response] which results in increased secretion of Dinoprostone], in Blood, Leukocytes, Mononuclear (PMID 10101034)
- triflusal inhibits the reaction [the compound results in increased prostaglandin production involved in inflammatory response], in Blood, Leukocytes, Mononuclear (PMID 10101034)
- triflusal inhibits the reaction [[the compound results in increased prostaglandin production involved in inflammatory response] which results in increased secretion of Dinoprostone], in Blood, Leukocytes, Mononuclear (PMID 10101034)
- the compound promotes the reaction [N-Formylmethionine Leucyl-Phenylalanine results in increased superoxide anion generation], in Neutrophils (PMID 16389571)
- Quercetin inhibits the reaction [the compound promotes the reaction [N-Formylmethionine Leucyl-Phenylalanine results in increased superoxide anion generation]], in Neutrophils (PMID 16389571)

Compound: lipopolysaccharide, E. coli O26-B6 (MeSH C433788)
